choline(out) = choline(in)
Rhea reaction RHEA:32751

Left side:
- choline (outside): CHEBI:15354; formula C5H14NO, charge 1; SMILES C[N+](C)(C)CCO
Right side:
- choline (inside): CHEBI:15354; formula C5H14NO, charge 1; SMILES C[N+](C)(C)CCO
Reaction SMILES (left to right): C[N+](C)(C)CCO>>C[N+](C)(C)CCO
Status: approved, transport across a membrane, chemically balanced.
Cross-references: Reactome R-HSA-444433.3; MetaCyc TRANS-RXN-319

Enzymes curated in Swiss-Prot (57 proteins, 16 organisms):
- Danio rerio (Zebrafish) (Brachydanio rerio): flvcr2a, Choline/ethanolamine transporter flvcr2a (A0A0R4ILB2; experimental; PMID:38302740); flvcr2b, Choline/ethanolamine transporter flvcr2b (A0A8M9Q308; experimental; PMID:38302740); slc25a48, Solute carrier family 25 member 48 (Q6DHS9; by similarity)
- Homo sapiens (Human): SLC35F4, Solute carrier family 35 member F4 (A4IF30; experimental; PMID:40972734); SLC22A2, Solute carrier family 22 member 2 (O15244; experimental; PMID:40972734, PMID:9260930); SLC22A1, Solute carrier family 22 member 1 (O15245; experimental; PMID:40972734); SLC22A3, Solute carrier family 22 member 3 (O75751; experimental; PMID:40972734); SLC35G4, Solute carrier family 35 member G4 (P0C7Q5; experimental; PMID:40972734); CHRNA7, Neuronal acetylcholine receptor subunit alpha-7 (P36544; experimental; PMID:33735609); CLDN2, Claudin-2 (P57739; by similarity); SLC25A48, Solute carrier family 25 member 48 (Q6ZT89; experimental; PMID:38977856, PMID:39084256, PMID:39111307); SLC35F2, Queuine/queuosine transporter SLC35F2 (Q8IXU6; experimental; PMID:40972734); SLC35F3, Solute carrier family 35 member F3 (Q8IY50; experimental; PMID:40972734); SLC35F5, Solute carrier family 35 member F5 (Q8WV83; experimental; PMID:40972734); FLVCR2, Choline/ethanolamine transporter FLVCR2 (Q9UPI3; experimental; PMID:38302740, PMID:38778100, PMID:40972734); FLVCR1, Choline/ethanolamine transporter FLVCR1 (Q9Y5Y0; experimental; PMID:37100056, PMID:38693265, PMID:38778100, PMID:40972734); CLIC4, Chloride intracellular channel protein 4 (Q9Y696; by similarity)
- Mus musculus (Mouse): Flvcr1, Choline/ethanolamine transporter FLVCR1 (B2RXV4; by similarity); Slc22a1, Solute carrier family 22 member 1 (O08966; experimental; PMID:35469921); Slc22a2, Solute carrier family 22 member 2 (O70577; by similarity); Cldn2, Claudin-2 (O88552; experimental; PMID:12432083); Chrna7, Neuronal acetylcholine receptor subunit alpha-7 (P49582; by similarity); Slc35f3, Solute carrier family 35 member F3 (Q1LZI2; by similarity); Slc35f2, Queuine/queuosine transporter SLC35F2 (Q7TML3; by similarity); Slc25a48, Solute carrier family 25 member 48 (Q8BW66; experimental; PMID:39111307); Slc35f4, Solute carrier family 35 member F4 (Q8BZK4; by similarity); Slc35f5, Solute carrier family 35 member F5 (Q8R314; by similarity); Flvcr2, Choline/ethanolamine transporter FLVCR2 (Q91X85; experimental; PMID:38302740, PMID:38693257); Clic4, Chloride intracellular channel protein 4 (Q9QYB1; by similarity); Slc22a3, Solute carrier family 22 member 3 (Q9WTW5; by similarity)
- Rattus norvegicus (Rat): Slc22a3, Solute carrier family 22 member 3 (O88446; by similarity); Flvcr2, Choline/ethanolamine transporter FLVCR2 (P60815; by similarity); Chrna7, Neuronal acetylcholine receptor subunit alpha-7 (Q05941; by similarity); Slc22a1, Solute carrier family 22 member 1 (Q63089; experimental; PMID:10570053, PMID:11502595, PMID:17567940, PMID:8955087); Slc22a2, Solute carrier family 22 member 2 (Q9R0W2; by similarity); Clic4, Chloride intracellular channel protein 4 (Q9Z0W7; experimental; PMID:9295337)
- Saccharomyces cerevisiae (strain ATCC 204508 / S288c) (Baker's yeast): HNM1, Choline transporter (P19807; experimental; PMID:3514579)
- Bos taurus (Bovine): SLC35F5, Solute carrier family 35 member F5 (A6QL92; by similarity); SLC22A1, Solute carrier family 22 member 1 (A7MBE0; by similarity); CHRNA7, Neuronal acetylcholine receptor subunit alpha-7 (P54131; by similarity); SLC25A48, Solute carrier family 25 member 48 (Q3MHI3; by similarity); CLDN2, Claudin-2 (Q765P1; by similarity); CLIC4, Chloride intracellular channel protein 4 (Q9XSA7; by similarity)
- Canis lupus familiaris (Dog) (Canis familiaris): CLDN2, Claudin-2 (Q95KM6; by similarity)
- Felis catus (Cat) (Felis silvestris catus): FLVCR1, Choline/ethanolamine transporter FLVCR1 (Q9N1F2; by similarity)
- Gallus gallus (Chicken): CHRNA7, Neuronal acetylcholine receptor subunit alpha-7 (P22770; by similarity)
- Macaca fascicularis (Crab-eating macaque) (Cynomolgus monkey): SLC35F5, Solute carrier family 35 member F5 (Q4R794; by similarity)
- Macaca mulatta (Rhesus macaque): CHRNA7, Neuronal acetylcholine receptor subunit alpha-7 (Q866A2; by similarity)
- Mus terricolor (Earth-colored mouse) (Mus dunni): Flvcr1, Choline/ethanolamine transporter FLVCR1 (Q9ES43; by similarity)
- Oryctolagus cuniculus (Rabbit): SLC22A1, Solute carrier family 22 member 1 (O77504; by similarity); SLC22A2, Solute carrier family 22 member 2 (Q8MJI6; by similarity)
- Pongo abelii (Sumatran orangutan) (Pongo pygmaeus abelii): SLC22A2, Solute carrier family 22 member 2 (Q5R5H7; by similarity); SLC35F5, Solute carrier family 35 member F5 (Q5R6J3; by similarity); CLIC4, Chloride intracellular channel protein 4 (Q5R957; by similarity)
- Sus scrofa (Pig): SLC22A2, Solute carrier family 22 member 2 (O02713; by similarity); SLC22A1, Solute carrier family 22 member 1 (Q863T6; by similarity)
- Xenopus tropicalis (Western clawed frog) (Silurana tropicalis): slc35f2, Queuine/queuosine transporter SLC35F2 (Q0V9U2; by similarity)

Literature: PMID:9260930, PMID:8955087, PMID:11502595
